Lipoprotein biosynthesis (diacylglyceryl transfer) in Burkholderia mallei (strain SAVP1)

Class: Protein modification

Member: Phosphatidylglycerol--prolipoprotein diacylglyceryl transferase, gene lgt (BMASAVP1_A2332), UniProt A1V5Y8, EC 2.5.1.145
  L-cysteinyl-[prolipoprotein] + a 1,2-diacyl-sn-glycero-3-phospho-(1'-sn-glycerol) = an S-1,2-diacyl-sn-glyceryl-L-cysteinyl-[prolipoprotein] + sn-glycerol 1-phosphate + H(+) [RHEA:56712]
  Location: Cell inner membrane; Multi-pass membrane protein
  Function: Catalyzes the transfer of the diacylglyceryl group from phosphatidylglycerol to the sulfhydryl group of the N-terminal cysteine of a prolipoprotein, the first step in the formation of mature lipoproteins.
  Evidence for the pathway: by sequence model
